glucose tolerance factor
Rattus norvegicus, Comparative Toxicogenomics Database, MeSH C015240

Glucose tolerance factor results in increased phosphorylation of protein:
- Akt1 (PMID 22172158)
